Organism: Homo sapiens
Category: Drug Action

Compounds and other labels in the diagram
Morphine

Pathway: Morphine Drug Metabolism Action Pathway (PW144423)